An illustration of the genesis of exosomal aquaporin-2 (AQP2) in renal collecting duct principal cells
Aquaporins in Urinary Extracellular Vesicles (Exosomes). Sayaka Oshikawa, et al. Int J Mol Sci. 2016 Jun;17(6):957. PMC4926490, Figure 1

An illustration of the genesis of exosomal aquaporin-2 (AQP2) in renal collecting duct principal cells. Activation of the V2 receptor (V2R) by vasopressin (AVP) released from the posterior pituitary stimulates adenylate cyclase (AC), resulting in an increase of cAMP, thereby activating protein kinase A (PKA). This protein kinase phosphorylates AQP2, thus increasing the expression of AQP2 in the apical membrane through a vesicular trafficking mechanism. The PKA also phosphorylates CRE binding protein (CREB), and this phosphorylated protein enhances transcription of the AQP2 gene, leading to an increase in the synthesis of AQP2 protein. When apical AQP2 is ubiquitinated, the ubiquitinated AQP2 is endocytosed. Endosomal sorting complex required for transport (ESCRT)-0 then captures the ubiquitinated AQP2, and this interaction activates the sequential reactions mediated by ESCRT-I, ESCRT-II, and ESCRT-III. Finally, the endosomal membrane is excised from the endosome membrane through the action of ESCRT III and vacuolar protein sorting 4 (VPS4), thus generating multivesicular bodies (MVBs) including intraluminal vesicles. Once the MVBs fuse with the plasma membrane, the intraluminal vesicles are released as exosomes into the extracellular space. A recent paper has also suggested that an endocytotic pathway for exosomes is stimulated by activation of the V2 receptor in renal collecting duct principal cells [].

Automatic matches of the figure's words to Homo sapiens gene names (unchecked): AQP2, AVP, AQP3, AQP4
